Other reactions (part 36 of 36)

ModelSEED model template for human. Each reaction is followed by the functional roles that bring it into a model.

NADH + O2 + H+ + 4,4-Dimethyl-5alpha-cholesta-8-en-3beta-ol => H2O + NAD + 4alpha-hydroxymethyl-4beta-methyl-5alpha-cholesta-8-en-3beta-ol (rxn37462; gapfilling)
NADPH + O2 + H+ + 4alpha-hydroxymethyl-4beta-methyl-5alpha-cholesta-8-en-3beta-ol => 2 H2O + NADP + 4alpha-formyl-4beta-methyl-5alpha-cholesta-8-en-3beta-ol (rxn37467; gapfilling)
NADH + O2 + H+ + 4alpha-hydroxymethyl-4beta-methyl-5alpha-cholesta-8-en-3beta-ol => 2 H2O + NAD + 4alpha-formyl-4beta-methyl-5alpha-cholesta-8-en-3beta-ol (rxn37468; gapfilling)
NADPH + O2 + 4alpha-formyl-4beta-methyl-5alpha-cholesta-8-en-3beta-ol => H2O + NADP + 4alpha-carboxy-4beta-methyl-5alpha-cholesta-8-en-3beta-ol (rxn37473; gapfilling)
NADH + O2 + 4alpha-formyl-4beta-methyl-5alpha-cholesta-8-en-3beta-ol => H2O + NAD + 4alpha-carboxy-4beta-methyl-5alpha-cholesta-8-en-3beta-ol (rxn37474; gapfilling)
NADP + 4alpha-carboxy-4beta-methyl-5alpha-cholesta-8-en-3beta-ol => NADPH + CO2 + 4alpha-methyl-5alpha-cholesta-8-en-3-one (rxn37479; gapfilling)
NAD + 4alpha-carboxy-4beta-methyl-5alpha-cholesta-8-en-3beta-ol => NADH + CO2 + 4alpha-methyl-5alpha-cholesta-8-en-3-one (rxn37480; gapfilling)
NADPH + O2 + H+ + 4alpha-methyl-cholesta-8-enol => H2O + NADP + 4alpha-hydroxymethyl-5alpha-cholesta-8-en-3beta-ol (rxn37481; gapfilling)
NADH + O2 + H+ + 4alpha-methyl-cholesta-8-enol => H2O + NAD + 4alpha-hydroxymethyl-5alpha-cholesta-8-en-3beta-ol (rxn37482; gapfilling)
NADPH + O2 + H+ + 4alpha-hydroxymethyl-5alpha-cholesta-8-en-3beta-ol => 2 H2O + NADP + 4alpha-formyl-5alpha-cholesta-8-en-3beta-ol (rxn37487; gapfilling)
NADH + O2 + H+ + 4alpha-hydroxymethyl-5alpha-cholesta-8-en-3beta-ol => 2 H2O + NAD + 4alpha-formyl-5alpha-cholesta-8-en-3beta-ol (rxn37488; gapfilling)
NADPH + O2 + 4alpha-formyl-5alpha-cholesta-8-en-3beta-ol => H2O + NADP + 4alpha-carboxy-5alpha-cholesta-8-en-3beta-ol (rxn37493; gapfilling)
NADH + O2 + 4alpha-formyl-5alpha-cholesta-8-en-3beta-ol => H2O + NAD + 4alpha-carboxy-5alpha-cholesta-8-en-3beta-ol (rxn37494; gapfilling)
NADP + 4alpha-carboxy-5alpha-cholesta-8-en-3beta-ol => NADPH + CO2 + 5alpha-cholesta-8-en-3-one (rxn37499; gapfilling)
NAD + 4alpha-carboxy-5alpha-cholesta-8-en-3beta-ol => NADH + CO2 + 5alpha-cholesta-8-en-3-one (rxn37500; gapfilling)
NADPH + O2 + H+ + 5alpha-Cholesta-7,24-dien-3beta-ol => 2 H2O + NADP + 7-Dehydrodesmosterol (rxn37501; gapfilling)
NADH + O2 + H+ + 5alpha-Cholesta-7,24-dien-3beta-ol => 2 H2O + NAD + 7-Dehydrodesmosterol (rxn37502; gapfilling)
NADH + O2 + H+ + 4alpha-hydroxymethyl-4beta-methyl-5alpha-cholesta-8,24-dien-3beta-ol => 2 H2O + NAD + 4alpha-formyl-4beta-methyl-5alpha-cholesta-8,24-dien-3beta-ol (rxn37510; gapfilling)
NADH + O2 + 4alpha-formyl-4beta-methyl-5alpha-cholesta-8,24-dien-3beta-ol => H2O + NAD + 4alpha-Methylzymosterol-4-carboxylate (rxn37515; gapfilling)
NADH + O2 + H+ + 4-methylzymosterol => H2O + NAD + 4alpha-hydroxymethyl-5alpha-cholesta-8,24-dien-3beta-ol (rxn37522; gapfilling)
NADH + O2 + H+ + 4alpha-hydroxymethyl-5alpha-cholesta-8,24-dien-3beta-ol => 2 H2O + NAD + 4alpha-formyl-5alpha-cholesta-8,24-dien-3beta-ol (rxn37527; gapfilling)
NADH + O2 + 4alpha-formyl-5alpha-cholesta-8,24-dien-3beta-ol => H2O + NAD + 4alpha-carboxy-5alpha-cholesta-8,24-dien-3beta-ol (rxn37532; gapfilling)
UDP-glucose + 5-methylthiopentylhydroximate => UDP + 4-Methylthiobutyl-desulfoglucosinolate (rxn37539; gapfilling)
UDP-glucose + 6-methylthiohexylhydroximate => UDP + 5-methylthiopentyldesulfoglucosinolate (rxn37540; gapfilling)
UDP-glucose + 7-methylthioheptylhydroximate => UDP + 6-methylthiohexyldesulfoglucosinolate (rxn37541; gapfilling)
UDP-glucose + 8-methylthiooctylhydroximate => UDP + 7-methylthioheptyldesulfoglucosinolate (rxn37542; gapfilling)
UDP-glucose + 9-methylthiononylhydroximate => UDP + 8-methylthiooctyldesulfoglucosinolate (rxn37543; gapfilling)
Shikimate + Vitamin K1 => 3-Dehydroshikimate + Phytonadiol (rxn37547; gapfilling)
Shikimate + p-Benzosemiquinone => H+ + Quinol + 3-Dehydroshikimate (rxn37548; gapfilling)
Shikimate + 2-Demethylmenaquinone 8 => 3-Dehydroshikimate + 2-Demethylmenaquinol 8 (rxn37549; gapfilling)
Shikimate + Ubiquinone-8 => 3-Dehydroshikimate + Ubiquinol-8 (rxn37551; gapfilling)
Shikimate + Ubiquinone-9 => 3-Dehydroshikimate + ubiquinol(9) (rxn37552; gapfilling)
Shikimate + Ubidecarenone => 3-Dehydroshikimate + ubiquinol(10) (rxn37553; gapfilling)
Succinate + Ubiquinone-9 <=> Fumarate + ubiquinol(9) (rxn37562; gapfilling)
Succinate + Ubidecarenone <=> Fumarate + ubiquinol(10) (rxn37563; gapfilling)
H2O + glycerol tripalmitate <=> H+ + Palmitate + 1,2-dipalmitoylglycerol (rxn37572; gapfilling)
t-butyl hydroperoxide + Red-Thioredoxin <=> H2O + n-Butanol + Ox-Thioredoxin (rxn37576; gapfilling)
ubiquinol(9) + 2 Cytochromes-C-Oxidized <=> 2 H+ + Ubiquinone-9 + 2 Cytochromes-C-Reduced (rxn37579; gapfilling)
2 H+ + Ubiquinone-8 + 2 Cytochromes-C-Reduced => 2 Cytochromes-C-Oxidized + ubiquinol(8) (rxn37580; gapfilling)
S-Dihydroorotate + Ubiquinone-8 => Orotate + ubiquinol(8) (rxn37588; gapfilling)
D-Lactate + Ubiquinone-8 => Pyruvate + ubiquinol(8) (rxn37594; gapfilling)
L-Malate + Ubiquinone-8 => Oxaloacetate + ubiquinol(8) (rxn37603; gapfilling)
NADH + H+ + Ubiquinone-8 => NAD + ubiquinol(8) (rxn37604; gapfilling)
Isopentenyldiphosphate + Farnesylfarnesylgeraniol => PPi + Solanesyl diphosphate (rxn37610; gapfilling)
9,9'-Di-cis-zeta-carotene + Ubiquinone-8 => 7,9,9'-tricis-Neurosporene + ubiquinol(8) (rxn37618; gapfilling)
Ubiquinone-8 + 7,9,9'-tricis-Neurosporene => 7,9,7',9'-Tetra-cis-lycopene + ubiquinol(8) (rxn37620; gapfilling)
NADPH + H+ + 3-oxo-docosapentaenoyl-CoA <=> NADP + 3-hydroxy-docosapentaenoyl-CoA (rxn37627; gapfilling)
NADH + H+ + 3-oxo-docosapentaenoyl-CoA <=> NAD + 3-hydroxy-docosapentaenoyl-CoA (rxn37628; gapfilling)
ubiquinol(9) + Oxidized-Ferroproteins <=> 2 H+ + Ubiquinone-9 + Reduced-Ferroproteins (rxn37629; gapfilling)
2 H+ + Ubiquinone-8 + Reduced-Ferroproteins => Oxidized-Ferroproteins + ubiquinol(8) (rxn37630; gapfilling)
Glycerol-3-phosphate + Ubiquinone-8 => Glycerone-phosphate + ubiquinol(8) (rxn37634; gapfilling)
Succinate + Ubiquinone-8 => Fumarate + ubiquinol(8) (rxn37641; gapfilling)
Ubiquinol-8 + 2 Cytochromes-C-Oxidized <=> 2 H+ + Ubiquinone-8 + 2 Cytochromes-C-Reduced (rxn37650; gapfilling)
NAD + Cis-vaccenoyl-ACPs <=> NADH + H+ + a cis-vaccen-2-enoyl-[acp] (rxn37651; gapfilling)
NAD + BCAA-dehydrogenase-DH-lipoyl <=> NADH + H+ + Oxo-glutarate-dehydrogenase-lipoyl (rxn37652; gapfilling)
NAD + BCAA-dehydrogenase-DH-lipoyl <=> NADH + H+ + Pyruvate-dehydrogenase-lipoate (rxn37653; gapfilling)
Glucose-1-phosphate + UDP-D-galactopyranose => UDP-glucose + D-Galactose 1-phosphate (rxn37681; gapfilling)
Pyruvate + L-Methionine <=> L-Alanine + 4-methylthio 2-oxobutyrate (rxn37695; gapfilling)
1-(9Z-octadecenoyl)-2-hexadecanoyl-3-O-beta-D-galactosyl-sn-glycerol + UDP-D-galactopyranose => UDP + H+ + 1-18:1-2-16:0-digalactosyldiacylglycerol (rxn37715; gapfilling)
1-(9Z,12Z-octadecadienoyl)-2-hexadecanoyl-3-O-beta-D-galactosyl-sn-glycerol + UDP-D-galactopyranose => UDP + H+ + 1-18:2-2-16:0-digalactosyldiacylglycerol (rxn37716; gapfilling)
1-(9Z,12Z,15Z-octadecatrienoyl)-2-hexadecanoyl-3-O-beta-D-galactosyl-sn-glycerol + UDP-D-galactopyranose => UDP + H+ + 1-18:3-2-16:0-digalactosyldiacylglycerol (rxn37717; gapfilling)
H2O + eicosapentaenoyl CoA => CoA + H+ + Eicosapentaenoic acid (rxn37727; gapfilling)
ETF-Oxidized + Short-Chain-234-Saturated-acyl-CoAs <=> ETF-Reduced + Short-Chain-Trans-23-Dehydroacyl-CoA (rxn37728; gapfilling)
UDP + H+ + 3-O-beta-D-glucosyl-daphnetin => UDP-GLUCOSE + 7,8-Dihydroxy-2H-1-benzopyran-2-one (rxn37729; gapfilling)
NH3 + H2O2 + alpha-Tolualdehyde => 2 H2O + H+ + (Z)-Phenylacetaldehyde oxime (rxn37732; gapfilling)
2 NADPH + 2 O2 + 2 L-Arginine + 2 H+ => 2 H2O + 2 NADP + 2 L-hydroxyarginine (rxn37733; gapfilling)
NADPH + 2 O2 + 2 L-hydroxyarginine => 2 H2O + NADP + H+ + 2 Citrulline + 2 NO (rxn37734; gapfilling)
H2O + Taxiphyllin <=> HCN + beta-D-Glucose + p-Hydroxybenzaldehyde (rxn37735; gapfilling)
Decanoyl-CoA + ETF-Oxidized <=> (2E)-Decenoyl-CoA + ETF-Reduced (rxn37738; gapfilling)
H+ + Acceptor + carlactone carboxylate <=> Donor-H2 + (+)-5-deoxystrigol (rxn37743; gapfilling)
H2O + 4-hydroxy-2-nonenal-glutathione conjugate => L-Glutamate + 4-hydroxy-2-nonenal-[Cys-Gly] conjugate (rxn37745; gapfilling)
H2O + 4-hydroxy-2-nonenal-[Cys-Gly] conjugate => Glycine + 4-hydroxy-2-nonenal-[L-Cys] conjugate (rxn37746; gapfilling)
3 O2 + 2 H+ + 4-methylzymosterol + 3 NADH-P-OR-NOP <=> 4 H2O + 4alpha-carboxy-5alpha-cholesta-8,24-dien-3beta-ol + 3 NAD-P-OR-NOP (rxn37748; gapfilling)
3 NADPH + 3 O2 + 2 H+ + 4-methylzymosterol => 4 H2O + 3 NADP + 4alpha-carboxy-5alpha-cholesta-8,24-dien-3beta-ol (rxn37749; gapfilling)
3 NADH + 3 O2 + 2 H+ + 4-methylzymosterol => 4 H2O + 3 NAD + 4alpha-carboxy-5alpha-cholesta-8,24-dien-3beta-ol (rxn37750; gapfilling)
3 O2 + 2 H+ + 4alpha-methyl-cholesta-8-enol + 3 NADH-P-OR-NOP <=> 4 H2O + 4alpha-carboxy-5alpha-cholesta-8-en-3beta-ol + 3 NAD-P-OR-NOP (rxn37751; gapfilling)
3 NADPH + 3 O2 + 2 H+ + 4alpha-methyl-cholesta-8-enol => 4 H2O + 3 NADP + 4alpha-carboxy-5alpha-cholesta-8-en-3beta-ol (rxn37752; gapfilling)
3 NADH + 3 O2 + 2 H+ + 4alpha-methyl-cholesta-8-enol => 4 H2O + 3 NAD + 4alpha-carboxy-5alpha-cholesta-8-en-3beta-ol (rxn37753; gapfilling)
3 O2 + 2 H+ + 4,4-Dimethyl-5alpha-cholesta-8-en-3beta-ol + 3 NADH-P-OR-NOP <=> 4 H2O + 4alpha-carboxy-4beta-methyl-5alpha-cholesta-8-en-3beta-ol + 3 NAD-P-OR-NOP (rxn37754; gapfilling)
3 NADPH + 3 O2 + 2 H+ + 4,4-Dimethyl-5alpha-cholesta-8-en-3beta-ol => 4 H2O + 3 NADP + 4alpha-carboxy-4beta-methyl-5alpha-cholesta-8-en-3beta-ol (rxn37755; gapfilling)
3 NADH + 3 O2 + 2 H+ + 4,4-Dimethyl-5alpha-cholesta-8-en-3beta-ol => 4 H2O + 3 NAD + 4alpha-carboxy-4beta-methyl-5alpha-cholesta-8-en-3beta-ol (rxn37756; gapfilling)
D-glucose-6-phosphate <=> beta-D-Fructose 6-phosphate (rxn37760; gapfilling)
O2 + 1-docosanol => H2O2 + docosanal (rxn37769; gapfilling)
O2 + 1-Triacontanol => H2O2 + triacontanal (rxn37775; gapfilling)
Ubiquinol-8 + Oxidized-Ferroproteins <=> 2 H+ + Ubiquinone-8 + Reduced-Ferroproteins (rxn37784; gapfilling)
NADPH + O2 + H+ + Linoleate => H2O + NADP + (+)-vernolate (rxn37801; gapfilling)
NADH + O2 + H+ + Linoleate => H2O + NAD + (+)-vernolate (rxn37802; gapfilling)
2 GSH + H+ + Arsenate <=> H2O + Oxidized glutathione + Arsenite (rxn37810; gapfilling)
Nonacosane => 1-nonacosanol (rxn37834; gapfilling)
Tritriacontane => 1-tritriacontanol (rxn37839; gapfilling)
26-hydroxyhexacosanoate => hexacosanoate (rxn37842; gapfilling)
H+ + tetradecanal <=> CO + Tridecane (rxn37844; gapfilling)
Docosanoate => 22-Hydroxydocosanoate (rxn37845; gapfilling)
H+ + docosanal <=> CO + heneicosane (rxn37846; gapfilling)
H+ + eicosanal <=> CO + n-nonadecane (rxn37847; gapfilling)
UDP + H+ + 1,2-(9Z,12Z-octadecadienoyl)-3-O-[alpha-D-galactosyl-(1->6)-O-beta-D-galactosyl]-sn-glycerol => UDP-galactose + 1,2-(9Z,12Z-octadecadienoyl)-3-O-beta-D-galactosyl-sn-glycerol (rxn37848; gapfilling)
UDP + H+ + 1-(9Z,12Z-octadecenoyl)-2-(9Z,12Z,15Z-octadecatrienoyl)-3-O-[alpha-D-galactosyl-(1->6)-O-beta-D-galactosyl]-sn-glycerol => UDP-galactose + 1-(9Z,12Z-octadecadienoyl)-2-(9Z,12Z,15Z-octadecatrienoyl)-3-O-beta-D-galactosyl-sn-glycerol (rxn37849; gapfilling)
UDP + H+ + 1-18:3-2-18:2-digalactosyldiacylglycerol => UDP-galactose + 1-18:3-2-18:2-monogalactosyldiacylglycerol (rxn37850; gapfilling)
UDP + H+ + 1,2-(9Z,12Z,15Z-octadecatrienoyl)-3-O-[alpha-D-galactosyl-(1->6)-O-beta-D-galactosyl]-sn-glycerol => UDP-galactose + 1,2-(9Z,12Z,15Z-octadecatrienoyl)-3-O-beta-D-galactosyl-sn-glycerol (rxn37851; gapfilling)
L-Serine + 1-(9Z,12Z-octadecadienoyl)-2-(9Z,12Z,15Z-octadecatrienoyl)-sn-glycero-3-phosphoethanolamine <=> Aminoethanol + 1-(9Z,12Z-octadecadienoyl)-2-(9Z,12Z,15Z-octadecatrienoyl)-sn-glycero-3-phosphoserine (rxn37852; gapfilling)
L-Serine + 1-22:0-2-18:2-phosphatidylethanolamine <=> Aminoethanol + 1-22:0-2-18:2-phosphatidylserine (rxn37853; gapfilling)
NADPH + 3 H+ + Myristoyl-CoA <=> NADP + CoA + 1-tetradecanol (rxn37854; gapfilling)
H2O + NADP + Salicylaldehyde <=> NADPH + 2 H+ + SALC (rxn37855; gapfilling)
Lecithin + Sterols <=> Steryl-Esters + 1-Acylglycero-Phosphocholines (rxn37914; gapfilling)
CMP-N-acetylneuraminate + D-Galactosyl-1,4-N-acetyl-beta-D-glucosaminyl-1,3-beta-D-galactosyl- 1,4-beta-D-glucosylceramide <=> CMP + H+ + ACETYLNEURAMINYL-23-BETA-D-GALACTOSYL-ET (rxn37931; gapfilling)
H2O + NADP + Heptanal => NADPH + 10 H+ + Benzoate (rxn38035; gapfilling)
H2O + NAD + Heptanal => NADH + 10 H+ + Benzoate (rxn38036; gapfilling)
beta-D-Galactosyl-R + GUANOSINE_DIPHOSPHATE_FUCOSE <=> GDP + H+ + alpha-L-Fucosyl-(1->2)-D-galactosyl-R (rxn38108; gapfilling)
H2O + Glucosyl-Ceramides <=> beta-D-Glucose + SPHINGOSINE-CERAMIDES (rxn38120; gapfilling)
H2O + Lecithin <=> 2-Acylglycero-Phosphocholines + Carboxylates (rxn38261; gapfilling)
H2O + Long-linear-glucans <=> 2 Short-glucans (rxn38364; gapfilling)
O2 + 2 L-Ascorbate => 2 H2O + 2 Ascorbate radical (rxn38371; gapfilling)
O2 + H+ + 4beta-Hydroxymethyl-4alpha-methyl-5alpha-cholest-7-en-3beta-ol + NADH-P-OR-NOP <=> 2 H2O + 3beta-Hydroxy-4beta-methyl-5alpha-cholest-7-ene-4alpha-carbaldehyde + NAD-P-OR-NOP (rxn38403; gapfilling)
NADP + 2 H+ + 3-oxo-petroselinoyl-ACPs <=> NADPH + R-3-hydroxypetroselinoyl-ACPs (rxn38495; gapfilling)
L-Cysteine + Sulfur-Carrier-Proteins-ThiI <=> L-Alanine + Sulfurylated-ThiI (rxn38508; gapfilling)
Malonyl-acyl-carrierprotein- + arachidoyl-CoA <=> CoA + CO2 + 3-oxo-behenoyl-ACPs (rxn38629; gapfilling)
Pyridoxal phosphate + L-Glutamate => L-Glutamine + Glycerone-phosphate + D-Ribulose5-phosphate (rxn38690; gapfilling)
GTP + Thiamin => GDP + TPP (rxn38700; gapfilling)
Nicotinamide + 2-carboxylate-4-methyl-5-beta-(ethyl adenosine 5-diphosphate) thiazole => NAD + Glycine + L-Cysteine (rxn38703; gapfilling)
ATP + DIHYDRO-SPHINGOSINE <=> ADP + H+ + Sphinganine 1-phosphate (rxn38711; gapfilling)
O2 + Supraene + Donor-H2 <=> H2O + Squalene 2,3-oxide + Acceptor (rxn38712; gapfilling)
S-Adenosyl-L-methionine + tRNA-Holder <=> S-Adenosyl-homocysteine + tRNAs-with-N7-methyl-guanine (rxn38815; gapfilling)
NADPH + (E)-4-hydroxy-3-methylbut 2-en-1-yl diphosphate => H2O + NADP + 2 H+ + Isopentenyldiphosphate (rxn38843; gapfilling)
NADH + (E)-4-hydroxy-3-methylbut 2-en-1-yl diphosphate => H2O + NAD + 2 H+ + Isopentenyldiphosphate (rxn38844; gapfilling)
Pyruvate + Menaquinol 8 => L-Lactate + VITAMIN_K_2 (rxn38846; gapfilling)
L-Lactate + Ubiquinone-8 => Pyruvate + ubiquinol(8) (rxn38847; gapfilling)
ADP + Bisdiphospho-myo-inositol-polyphosphates => ATP + 2 H+ + 5-PP-InsP5 (rxn38852; gapfilling)
H2O + dATP => PPi + 2 H+ + cAMP (rxn38856; gapfilling)
H2O + dGTP => PPi + 2 H+ + cGMP (rxn38857; gapfilling)
L-Serine + 2-Oxobutyrate => H2O + H+ + N-Acetyl-L-glutamate (rxn38863; gapfilling)
L-Threonine + D-Lactate => H2O + 3 H+ + N-Acetyl-L-glutamate (rxn38864; gapfilling)
L-Lactate + L-Threonine => H2O + 3 H+ + N-Acetyl-L-glutamate (rxn38865; gapfilling)
Pyruvate + L-Threonine => H2O + H+ + N-Acetyl-L-glutamate (rxn38866; gapfilling)
dGTP + Deoxycytidine <=> ADP + H+ + dCMP (rxn38867; gapfilling)
ATP + Deoxycytidine => H+ + dCMP + dGDP (rxn38868; gapfilling)
S-Dihydroorotate + beta-Tocopherol <=> 2 H+ + Orotate + 2,3-Dimethyl-5-phytylquinol (rxn38869; gapfilling)
S-Dihydroorotate + coenzyme-Q7 => Orotate + ubiquinol(7) (rxn38870; gapfilling)
S-Dihydroorotate + delta-Tocopherol <=> 2 H+ + Orotate + 2-Methyl-6-phytylquinol (rxn38872; gapfilling)
S-Dihydroorotate + gamma-Tocopherol <=> 2 H+ + Orotate + 2,3-Dimethyl-5-phytylquinol (rxn38873; gapfilling)
S-Dihydroorotate + Ubiquinone-6 => Orotate + QH2 (rxn38874; gapfilling)
ATP + L-Glutamate + Tetrahydrofolyl-[Glu](2) => ADP + Phosphate + H+ + tetrahydropteroyl tri-L-glutamate (rxn38875; gapfilling)
beta-D-Glucose + coenzyme-Q7 => Gluconolactone + ubiquinol(7) (rxn38876; gapfilling)
beta-D-Glucose + Ubiquinone-6 => Gluconolactone + QH2 (rxn38877; gapfilling)
beta-D-Glucose + Ubiquinone-8 => Gluconolactone + ubiquinol(8) (rxn38878; gapfilling)
ATP + alpha-D-Galactose => ADP + H+ + D-Hexose 6-phosphate (rxn38879; gapfilling)
ATP + D-Galactose => ADP + H+ + D-Hexose 6-phosphate (rxn38880; gapfilling)
ATP + D-Glucose => ADP + H+ + D-Hexose 6-phosphate (rxn38881; gapfilling)
ATP + D-Fructose => ADP + H+ + D-Hexose 6-phosphate (rxn38882; gapfilling)
ATP + beta D-Galactose => ADP + H+ + D-Hexose 6-phosphate (rxn38883; gapfilling)
ATP + MANNOSE => ADP + H+ + D-Hexose 6-phosphate (rxn38884; gapfilling)
H2O + O2 + L-Alanine => NH3 + Pyruvate + H2O2 (rxn38886; gapfilling)
L-Lactate + beta-Tocopherol <=> Pyruvate + 2 H+ + 2,3-Dimethyl-5-phytylquinol (rxn38891; gapfilling)
L-Lactate + coenzyme-Q7 <=> Pyruvate + ubiquinol(7) (rxn38892; gapfilling)
L-Lactate + Ubiquinone-9 <=> Pyruvate + ubiquinol(9) (rxn38893; gapfilling)
L-Lactate + Ubidecarenone <=> Pyruvate + ubiquinol(10) (rxn38894; gapfilling)
L-Lactate + delta-Tocopherol <=> Pyruvate + 2 H+ + 2-Methyl-6-phytylquinol (rxn38895; gapfilling)
L-Lactate + gamma-Tocopherol <=> Pyruvate + 2 H+ + 2,3-Dimethyl-5-phytylquinol (rxn38896; gapfilling)
L-Lactate + Ubiquinone-6 => Pyruvate + QH2 (rxn38897; gapfilling)
Isopentenyldiphosphate + Solanesyl diphosphate => PPi + all-trans-Decaprenyl diphosphate (rxn38904; gapfilling)
Ornithine + 4-methylthio 2-oxobutyrate <=> L-Methionine + L-Glutamate5-semialdehyde (rxn38905; gapfilling)
Glyoxalate + Ornithine <=> Glycine + L-Glutamate5-semialdehyde (rxn38906; gapfilling)
Pyruvate + Ornithine <=> L-Alanine + L-Glutamate5-semialdehyde (rxn38907; gapfilling)
Ornithine + p-hydroxyphenylpyruvate <=> L-Tyrosine + L-Glutamate5-semialdehyde (rxn38908; gapfilling)
Glyoxalate + H+ => CO2 + Formaldehyde (rxn38911; gapfilling)
UDP-galactose + 1-(9Z-octadecenoyl)-2-hexadecanoyl-3-O-beta-D-galactosyl-sn-glycerol <=> UDP + 3 H+ + 1-18:2-2-16:0-digalactosyldiacylglycerol (rxn38912; gapfilling)
UDP-galactose + 1-(9Z-octadecenoyl)-2-hexadecanoyl-3-O-beta-D-galactosyl-sn-glycerol <=> UDP + 5 H+ + 1-18:3-2-16:0-digalactosyldiacylglycerol (rxn38913; gapfilling)
UDP-galactose + 1-(9Z-octadecenoyl)-2-hexadecanoyl-3-O-beta-D-galactosyl-sn-glycerol <=> UDP + 3 H+ + 1-16:0-2-18:2-digalactosyldiacylglycerol (rxn38914; gapfilling)
UDP-galactose + 1-(9Z-octadecenoyl)-2-hexadecanoyl-3-O-beta-D-galactosyl-sn-glycerol <=> UDP + 5 H+ + 1-16:0-2-18:3-digalactosyldiacylglycerol (rxn38915; gapfilling)
UDP-galactose + H+ + 1-(9Z-octadecenoyl)-2-(7Z-hexadecenoyl)-3-O-beta-D-galactosyl-sn-glycerol, <=> UDP + 1-18:1-2-16:0-digalactosyldiacylglycerol (rxn38916; gapfilling)
UDP-galactose + 1-(9Z-octadecenoyl)-2-(7Z-hexadecenoyl)-3-O-beta-D-galactosyl-sn-glycerol, <=> UDP + H+ + 1-18:2-2-16:0-digalactosyldiacylglycerol (rxn38917; gapfilling)
UDP-galactose + 1-(9Z-octadecenoyl)-2-(7Z-hexadecenoyl)-3-O-beta-D-galactosyl-sn-glycerol, <=> UDP + 3 H+ + 1-18:3-2-16:0-digalactosyldiacylglycerol (rxn38918; gapfilling)
UDP-galactose + 1-(9Z-octadecenoyl)-2-(7Z-hexadecenoyl)-3-O-beta-D-galactosyl-sn-glycerol, <=> UDP + H+ + 1-16:0-2-18:2-digalactosyldiacylglycerol (rxn38919; gapfilling)
UDP-galactose + 1-(9Z-octadecenoyl)-2-(7Z-hexadecenoyl)-3-O-beta-D-galactosyl-sn-glycerol, <=> UDP + 3 H+ + 1-16:0-2-18:3-digalactosyldiacylglycerol (rxn38920; gapfilling)
UDP-galactose + 5 H+ + 1-(9Z,12Z-octadecadienoyl)-2-(7Z,10Z-hexadecadienoyl)-3-O-beta-D-galactosyl-sn-glycerol => UDP + 1-18:1-2-16:0-digalactosyldiacylglycerol (rxn38921; gapfilling)
UDP-galactose + 3 H+ + 1-(9Z,12Z-octadecadienoyl)-2-(7Z,10Z-hexadecadienoyl)-3-O-beta-D-galactosyl-sn-glycerol <=> UDP + 1-18:2-2-16:0-digalactosyldiacylglycerol (rxn38922; gapfilling)
UDP-galactose + H+ + 1-(9Z,12Z-octadecadienoyl)-2-(7Z,10Z-hexadecadienoyl)-3-O-beta-D-galactosyl-sn-glycerol <=> UDP + 1-18:3-2-16:0-digalactosyldiacylglycerol (rxn38923; gapfilling)
UDP-galactose + 3 H+ + 1-(9Z,12Z-octadecadienoyl)-2-(7Z,10Z-hexadecadienoyl)-3-O-beta-D-galactosyl-sn-glycerol <=> UDP + 1-16:0-2-18:2-digalactosyldiacylglycerol (rxn38924; gapfilling)
UDP-galactose + H+ + 1-(9Z,12Z-octadecadienoyl)-2-(7Z,10Z-hexadecadienoyl)-3-O-beta-D-galactosyl-sn-glycerol <=> UDP + 1-16:0-2-18:3-digalactosyldiacylglycerol (rxn38925; gapfilling)
UDP-galactose + 9 H+ + 1-(9Z,12Z,15Z-octadecatrienoyl)-2-(7Z,10Z,13Z-hexadecatrienoyl)-3-O-beta-D-galactosyl-sn-glycerol => UDP + 1-18:1-2-16:0-digalactosyldiacylglycerol (rxn38926; gapfilling)
UDP-galactose + 7 H+ + 1-(9Z,12Z,15Z-octadecatrienoyl)-2-(7Z,10Z,13Z-hexadecatrienoyl)-3-O-beta-D-galactosyl-sn-glycerol => UDP + 1-18:2-2-16:0-digalactosyldiacylglycerol (rxn38927; gapfilling)
UDP-galactose + 5 H+ + 1-(9Z,12Z,15Z-octadecatrienoyl)-2-(7Z,10Z,13Z-hexadecatrienoyl)-3-O-beta-D-galactosyl-sn-glycerol => UDP + 1-18:3-2-16:0-digalactosyldiacylglycerol (rxn38928; gapfilling)
UDP-galactose + 7 H+ + 1-(9Z,12Z,15Z-octadecatrienoyl)-2-(7Z,10Z,13Z-hexadecatrienoyl)-3-O-beta-D-galactosyl-sn-glycerol => UDP + 1-16:0-2-18:2-digalactosyldiacylglycerol (rxn38929; gapfilling)
UDP-galactose + 5 H+ + 1-(9Z,12Z,15Z-octadecatrienoyl)-2-(7Z,10Z,13Z-hexadecatrienoyl)-3-O-beta-D-galactosyl-sn-glycerol => UDP + 1-16:0-2-18:3-digalactosyldiacylglycerol (rxn38930; gapfilling)
UDP-galactose + H+ + 1-(9Z,12Z-octadecadienoyl)-2-hexadecanoyl-3-O-beta-D-galactosyl-sn-glycerol <=> UDP + 1-18:1-2-16:0-digalactosyldiacylglycerol (rxn38931; gapfilling)
UDP-galactose + 1-(9Z,12Z-octadecadienoyl)-2-hexadecanoyl-3-O-beta-D-galactosyl-sn-glycerol <=> UDP + 3 H+ + 1-18:3-2-16:0-digalactosyldiacylglycerol (rxn38932; gapfilling)
UDP-galactose + 1-(9Z,12Z-octadecadienoyl)-2-hexadecanoyl-3-O-beta-D-galactosyl-sn-glycerol <=> UDP + H+ + 1-16:0-2-18:2-digalactosyldiacylglycerol (rxn38933; gapfilling)
UDP-galactose + 1-(9Z,12Z-octadecadienoyl)-2-hexadecanoyl-3-O-beta-D-galactosyl-sn-glycerol <=> UDP + 3 H+ + 1-16:0-2-18:3-digalactosyldiacylglycerol (rxn38934; gapfilling)
UDP-galactose + 3 H+ + 1-(9Z,12Z,15Z-octadecatrienoyl)-2-hexadecanoyl-3-O-beta-D-galactosyl-sn-glycerol <=> UDP + 1-18:1-2-16:0-digalactosyldiacylglycerol (rxn38935; gapfilling)
UDP-galactose + H+ + 1-(9Z,12Z,15Z-octadecatrienoyl)-2-hexadecanoyl-3-O-beta-D-galactosyl-sn-glycerol <=> UDP + 1-18:2-2-16:0-digalactosyldiacylglycerol (rxn38936; gapfilling)
UDP-galactose + H+ + 1-(9Z,12Z,15Z-octadecatrienoyl)-2-hexadecanoyl-3-O-beta-D-galactosyl-sn-glycerol <=> UDP + 1-16:0-2-18:2-digalactosyldiacylglycerol (rxn38937; gapfilling)
UDP-galactose + 1-(9Z,12Z,15Z-octadecatrienoyl)-2-hexadecanoyl-3-O-beta-D-galactosyl-sn-glycerol <=> UDP + H+ + 1-16:0-2-18:3-digalactosyldiacylglycerol (rxn38938; gapfilling)
UDP-galactose + 3 H+ + 1-(9Z,12Z-octadecadienoyl)-2-(7Z-hexadecenoyl)-3-O-beta-D-galactosyl-sn-glycerol <=> UDP + 1-18:1-2-16:0-digalactosyldiacylglycerol (rxn38939; gapfilling)
UDP-galactose + H+ + 1-(9Z,12Z-octadecadienoyl)-2-(7Z-hexadecenoyl)-3-O-beta-D-galactosyl-sn-glycerol <=> UDP + 1-18:2-2-16:0-digalactosyldiacylglycerol (rxn38940; gapfilling)
UDP-galactose + 1-(9Z,12Z-octadecadienoyl)-2-(7Z-hexadecenoyl)-3-O-beta-D-galactosyl-sn-glycerol <=> UDP + H+ + 1-18:3-2-16:0-digalactosyldiacylglycerol (rxn38941; gapfilling)
UDP-galactose + H+ + 1-(9Z,12Z-octadecadienoyl)-2-(7Z-hexadecenoyl)-3-O-beta-D-galactosyl-sn-glycerol <=> UDP + 1-16:0-2-18:2-digalactosyldiacylglycerol (rxn38942; gapfilling)
UDP-galactose + 1-(9Z,12Z-octadecadienoyl)-2-(7Z-hexadecenoyl)-3-O-beta-D-galactosyl-sn-glycerol <=> UDP + H+ + 1-16:0-2-18:3-digalactosyldiacylglycerol (rxn38943; gapfilling)
UDP-galactose + 5 H+ + 1-(9Z,12Z,15Z-octadecatrienoyl)-2-(7Z-hexadecenoyl)-3-O-beta-D-galactosyl-sn-glycerol => UDP + 1-18:1-2-16:0-digalactosyldiacylglycerol (rxn38944; gapfilling)
UDP-galactose + 3 H+ + 1-(9Z,12Z,15Z-octadecatrienoyl)-2-(7Z-hexadecenoyl)-3-O-beta-D-galactosyl-sn-glycerol <=> UDP + 1-18:2-2-16:0-digalactosyldiacylglycerol (rxn38945; gapfilling)
UDP-galactose + H+ + 1-(9Z,12Z,15Z-octadecatrienoyl)-2-(7Z-hexadecenoyl)-3-O-beta-D-galactosyl-sn-glycerol <=> UDP + 1-18:3-2-16:0-digalactosyldiacylglycerol (rxn38946; gapfilling)
UDP-galactose + 3 H+ + 1-(9Z,12Z,15Z-octadecatrienoyl)-2-(7Z-hexadecenoyl)-3-O-beta-D-galactosyl-sn-glycerol <=> UDP + 1-16:0-2-18:2-digalactosyldiacylglycerol (rxn38947; gapfilling)
UDP-galactose + H+ + 1-(9Z,12Z,15Z-octadecatrienoyl)-2-(7Z-hexadecenoyl)-3-O-beta-D-galactosyl-sn-glycerol <=> UDP + 1-16:0-2-18:3-digalactosyldiacylglycerol (rxn38948; gapfilling)
UDP-galactose + 3 H+ + 1-(9Z-octadecenoyl)-2-(7Z,10Z-hexadecadienoyl)-3-O-beta-D-galactosyl-sn-glycerol <=> UDP + 1-18:1-2-16:0-digalactosyldiacylglycerol (rxn38949; gapfilling)
UDP-galactose + H+ + 1-(9Z-octadecenoyl)-2-(7Z,10Z-hexadecadienoyl)-3-O-beta-D-galactosyl-sn-glycerol <=> UDP + 1-18:2-2-16:0-digalactosyldiacylglycerol (rxn38950; gapfilling)
UDP-galactose + 1-(9Z-octadecenoyl)-2-(7Z,10Z-hexadecadienoyl)-3-O-beta-D-galactosyl-sn-glycerol <=> UDP + H+ + 1-18:3-2-16:0-digalactosyldiacylglycerol (rxn38951; gapfilling)
UDP-galactose + H+ + 1-(9Z-octadecenoyl)-2-(7Z,10Z-hexadecadienoyl)-3-O-beta-D-galactosyl-sn-glycerol <=> UDP + 1-16:0-2-18:2-digalactosyldiacylglycerol (rxn38952; gapfilling)
UDP-galactose + 1-(9Z-octadecenoyl)-2-(7Z,10Z-hexadecadienoyl)-3-O-beta-D-galactosyl-sn-glycerol <=> UDP + H+ + 1-16:0-2-18:3-digalactosyldiacylglycerol (rxn38953; gapfilling)
UDP-galactose + 7 H+ + 1-(9Z,12Z,15Z-octadecatrienoyl)-2-(7Z,10Z-hexadecadienoyl)-3-O-beta-D-galactosyl-sn-glycerol => UDP + 1-18:1-2-16:0-digalactosyldiacylglycerol (rxn38954; gapfilling)
UDP-galactose + 5 H+ + 1-(9Z,12Z,15Z-octadecatrienoyl)-2-(7Z,10Z-hexadecadienoyl)-3-O-beta-D-galactosyl-sn-glycerol => UDP + 1-18:2-2-16:0-digalactosyldiacylglycerol (rxn38955; gapfilling)
UDP-galactose + 3 H+ + 1-(9Z,12Z,15Z-octadecatrienoyl)-2-(7Z,10Z-hexadecadienoyl)-3-O-beta-D-galactosyl-sn-glycerol <=> UDP + 1-18:3-2-16:0-digalactosyldiacylglycerol (rxn38956; gapfilling)
UDP-galactose + 5 H+ + 1-(9Z,12Z,15Z-octadecatrienoyl)-2-(7Z,10Z-hexadecadienoyl)-3-O-beta-D-galactosyl-sn-glycerol => UDP + 1-16:0-2-18:2-digalactosyldiacylglycerol (rxn38957; gapfilling)
UDP-galactose + 3 H+ + 1-(9Z,12Z,15Z-octadecatrienoyl)-2-(7Z,10Z-hexadecadienoyl)-3-O-beta-D-galactosyl-sn-glycerol <=> UDP + 1-16:0-2-18:3-digalactosyldiacylglycerol (rxn38958; gapfilling)
UDP-galactose + 5 H+ + 1-(9Z-octadecenoyl)-2-(7Z,10Z,13Z-hexadecatrienoyl)-3-O-beta-D-galactosyl-sn-glycerol => UDP + 1-18:1-2-16:0-digalactosyldiacylglycerol (rxn38959; gapfilling)
UDP-galactose + 3 H+ + 1-(9Z-octadecenoyl)-2-(7Z,10Z,13Z-hexadecatrienoyl)-3-O-beta-D-galactosyl-sn-glycerol <=> UDP + 1-18:2-2-16:0-digalactosyldiacylglycerol (rxn38960; gapfilling)
UDP-galactose + H+ + 1-(9Z-octadecenoyl)-2-(7Z,10Z,13Z-hexadecatrienoyl)-3-O-beta-D-galactosyl-sn-glycerol <=> UDP + 1-18:3-2-16:0-digalactosyldiacylglycerol (rxn38961; gapfilling)
UDP-galactose + 3 H+ + 1-(9Z-octadecenoyl)-2-(7Z,10Z,13Z-hexadecatrienoyl)-3-O-beta-D-galactosyl-sn-glycerol <=> UDP + 1-16:0-2-18:2-digalactosyldiacylglycerol (rxn38962; gapfilling)
UDP-galactose + H+ + 1-(9Z-octadecenoyl)-2-(7Z,10Z,13Z-hexadecatrienoyl)-3-O-beta-D-galactosyl-sn-glycerol <=> UDP + 1-16:0-2-18:3-digalactosyldiacylglycerol (rxn38963; gapfilling)
UDP-galactose + 7 H+ + 1-(9Z,12Z-octadecadienoyl)-2-(7Z,10Z,13Z-hexadecatrienoyl)-3-O-beta-D-galactosyl-sn-glycerol => UDP + 1-18:1-2-16:0-digalactosyldiacylglycerol (rxn38964; gapfilling)
UDP-galactose + 5 H+ + 1-(9Z,12Z-octadecadienoyl)-2-(7Z,10Z,13Z-hexadecatrienoyl)-3-O-beta-D-galactosyl-sn-glycerol => UDP + 1-18:2-2-16:0-digalactosyldiacylglycerol (rxn38965; gapfilling)
UDP-galactose + 3 H+ + 1-(9Z,12Z-octadecadienoyl)-2-(7Z,10Z,13Z-hexadecatrienoyl)-3-O-beta-D-galactosyl-sn-glycerol <=> UDP + 1-18:3-2-16:0-digalactosyldiacylglycerol (rxn38966; gapfilling)
UDP-galactose + 5 H+ + 1-(9Z,12Z-octadecadienoyl)-2-(7Z,10Z,13Z-hexadecatrienoyl)-3-O-beta-D-galactosyl-sn-glycerol => UDP + 1-16:0-2-18:2-digalactosyldiacylglycerol (rxn38967; gapfilling)
UDP-galactose + 3 H+ + 1-(9Z,12Z-octadecadienoyl)-2-(7Z,10Z,13Z-hexadecatrienoyl)-3-O-beta-D-galactosyl-sn-glycerol <=> UDP + 1-16:0-2-18:3-digalactosyldiacylglycerol (rxn38968; gapfilling)
ATP + CoA + 4 H+ + Linoleate => PPi + AMP + strcoa (rxn38975; gapfilling)
ATP + CoA + 6 H+ + Linolenate => PPi + AMP + strcoa (rxn38976; gapfilling)
ATP + CoA + 2 H+ + Oleate => PPi + AMP + strcoa (rxn38977; gapfilling)
2 H+ + Ubiquinone-8 <=> Ubiquinol-8 (rxn38983; gapfilling)
2 H+ + Ubiquinone-9 <=> ubiquinol(9) (rxn38984; gapfilling)
2 H+ + Ubidecarenone <=> ubiquinol(10) (rxn38985; gapfilling)
2 H+ + Ubiquinone-6 => QH2 (rxn38986; gapfilling)
2 H+ + Ubiquinone-8 => ubiquinol(8) (rxn38987; gapfilling)
Glycerol-3-phosphate + coenzyme-Q7 => Glycerone-phosphate + ubiquinol(7) (rxn38988; gapfilling)
Glycerol-3-phosphate + Ubiquinone-6 => Glycerone-phosphate + Ubiquinol-6 (rxn38990; gapfilling)
Succinate + Ubiquinone-6 => Fumarate + Ubiquinol-6 (rxn38995; gapfilling)
H2O + UDP-galactose => 2 H+ + Glucose-1-phosphate + UMP (rxn38996; gapfilling)
H2O + UDP-GLUCOSE => 2 H+ + Glucose-1-phosphate + UMP (rxn38997; gapfilling)
NADPH + 2'-Deoxymugineic acid => NADP + 3 H+ + 3''-Deamino-3''-oxonicotianamine (rxn38998; gapfilling)
NADH + 2'-Deoxymugineic acid => NAD + 3 H+ + 3''-Deamino-3''-oxonicotianamine (rxn38999; gapfilling)
S-Dihydroorotate + p-Benzosemiquinone => H+ + Orotate + Quinol (rxn39000; gapfilling)
O2 + 4 Catechol + Quinol => 2 H2O + H+ + 5 p-Benzosemiquinone (rxn39004; gapfilling)
2 NADH + p-Benzosemiquinone => 2 NAD + H+ + Quinol (rxn39005; gapfilling)
2 NADH + Ubiquinone-8 => 2 NAD + Ubiquinol-8 (rxn39006; gapfilling)
2 NADH + Ubiquinone-9 => 2 NAD + ubiquinol(9) (rxn39007; gapfilling)
2 NADH + Ubidecarenone => 2 NAD + ubiquinol(10) (rxn39008; gapfilling)
ubiquinol(10) + Oxidized-Ferroproteins <=> 2 H+ + Ubidecarenone + Reduced-Ferroproteins (rxn39009; gapfilling)
Glycerol-3-phosphate + p-Benzosemiquinone => H+ + Glycerone-phosphate + Quinol (rxn39010; gapfilling)
NADPH + Heptanal => NADP + 7 H+ + Phenylcarbinol (rxn39025; gapfilling)
NADH + Heptanal => NAD + 7 H+ + Phenylcarbinol (rxn39026; gapfilling)
H2O + alpha-D-Ribose 5-phosphate <=> Phosphate + D-Ribose (rxn39058; gapfilling)
NADPH + (2E)-Octadecenoyl-[acp] => NADP + Stearoyl-[acyl-carrier protein] (rxn39060; gapfilling)
H+ + 7 Isopentenyldiphosphate + Farnesyldiphosphate <=> 7 PPi + (E,E,E,E,E,E,E,Z,Z) Decaprenyl diphosphate (rxn39069; gapfilling)
Phytosphingosine + tetracosanoyl-CoA  (n-C24:0CoA) => CoA + H+ + Ceramide-2 Phytosphingosine:n-C24:0) (rxn39072; gapfilling)
Tetrahydrofolate + S-aminomethyldihydrolipoamide => NH3 + 5-10-Methylenetetrahydrofolate + Dihydrolipoamide (rxn39084; gapfilling)
L-Serine + 0.01 cdpdag_BS => CMP + H+ + 0.01 ps_BS (rxn39089; gapfilling)
1-4-Dihydroxy-2-naphthoate + Farnesylfarnesylgeraniol => CO2 + PPi + H+ + 2-Demethylmenaquinone 8 (rxn39094; gapfilling)
CPD-84 => 2 H+ + 2-Hydroxy-3-keto-5-methylthiopentenyl-1-phosphate (rxn39097; gapfilling)